Relations of Homo sapiens PCID2 in Comparative Toxicogenomics Database, through Pathway Commons
Pathway Commons computed the links between genes from records about chemicals. Many just mean that two genes share a chemical or a treatment in the cited papers.

PCID2 is affected by (-)-epigallocatechin 3-gallate [PMID 22079256]; 2,3,7,8-tetrachlorodibenzodioxine [PMID 22574217]; CGP 52608 [PMID 28238834]; Delta(9)-tetrahydrocannabinol [PMID 29691375]; Lactic Acid [PMID 30851411]; N(alpha)-methyl-L-tryptophan [PMID 31054353]; Resveratrol [PMID 23557933]; aflatoxin B1 [PMID 27153756]; all-trans-retinoic acid [PMID 33167477]; benzo[a]pyrene [PMID 27901495]; bisphenol A [PMID 25181051, 33670352]; butan-1-ol [PMID 29432896]; cannabidiol [PMID 27918106]; dicrotophos [PMID 28302478]; formaldehyde [PMID 23649840]; ivermectin [PMID 32959892]; methyl methanesulfonate [PMID 23649840]; ozone [PMID 35430440]; paracetamol [PMID 22230336]; potassium chromate [PMID 22079256]; silicon dioxide [PMID 25351596]; temozolomide [PMID 31758290]; tert-butyl hydroperoxide [PMID 15336504]; urethane [PMID 28818685]; valproic acid [PMID 23179753, 29154799].
PCID2 is in a complex with RORA.